Curated chemical-gene interactions, Comparative Toxicogenomics Database
Organism: organism not stated

The compound results in decreased activity of protein:
- ABCB1 (PMID 23856525)
- ABCG2 (PMID 15917307)

Interactions in context:
- the compound inhibits the reaction [ABCG2 protein results in increased export of Mitoxantrone] (PMID 27417255, 30391378)

Compound: 3-(6-isobutyl-9-methoxy-1,4-dioxo-1,2,3,4,6,7,12,12a-octahydropyrazino(1',2'-1,6)pyrido(3,4-b)indol-3-yl)propionic acid tert-butyl ester (MeSH C541506)
